Organism: Vespa velutina
EC: 3.1.1.32, 3.1.1.5
Specific function: Catalyzes the hydrolysis of emulsified phosphatidylcholine (4428 umol/min/mg) and has a moderate activity to hydrolyze lysophosphatidylcholine (554 umol/min/mg), but is unable to hydrolyze sphingomyelin. Shows a moderate direct hemolytic activity on red blood cells of mice (3% of hemolysis at 3.0 ug/ml).

Associated metabolites
Lysophosphatidylcholine

Gene Ontology
Biological process: hemolysis in other organism; lipid catabolic process
Cellular component: extracellular region
Molecular function: 1-acyl-2-lysophosphatidylserine acylhydrolase activity; phosphatidylcholine 1-acylhydrolase activity; phosphatidylserine 1-acylhydrolase activity

References
PMID 10484737

Protein: Phospholipase A1 verutoxin-1 (UniProt P0DMB6, HMDBP13920); also called VT-1